Organism: Rattus norvegicus
Source: PhosphoSitePlus regulatory sites

Modified sites with a known effect (1):
- S38 phosphorylation: KLKERWGsNELPAEE | domain Cation_ATPase_N | function: activity, induced | note: Phosphorylation by CaM kinase increased the Vmax for Ca++ transport. | PMID 7929371

Protein: Atp2a2 (ATPase sarcoplasmic/endoplasmic reticulum Ca2+ transporting 2)
Protein type: Cell adhesion; EC 3.6.3.8; Endoplasmic reticulum; Hydrolase; Membrane protein, integral; Membrane protein, multi-pass; Transporter; Transporter, ion channel
UniProt: P11507
